Organism: Homo sapiens

Regulation collected from pathway and interaction resources:
- GSK3B (Glycogen synthase kinase-3 beta) inhibits [this gene product] [ACSN, PhosphoSite, SIGNOR, iPTMnet; PMID 10671551, 11274345, 12040186, 12615961, 16039586, 16371461, 16611981, 17052453, 17444818, 18455992, 19575820, 19797085, 20080742, 20537194]
- CSNK1A1 (Casein kinase I isoform alpha) inhibits [this gene product] [ACSN, PhosphoSite, SIGNOR, SPIKE, iPTMnet; PMID 16371461, 16611981, 18455992, 19797085, 21233202, 21536646, 7641885]
- AKT1 (RAC-alpha serine/threonine-protein kinase) acts on [this gene product] [HINT, InnateDB, PhosphoPoint; PMID 15808505, 17386267]
- CDK1 (Cyclin-dependent kinase 1) acts on [this gene product] [PhosphoSite; PMID 33397691]
- AR (Androgen receptor) regulates transcription of [this gene product] [HTRIdb; PMID 20610535]
- FOXO1 (Forkhead box protein O1) represses transcription of [this gene product] [TFactS; PMID 20338229]
- FOXP3 (Forkhead box protein P3) regulates transcription of [this gene product] [HTRIdb; PMID 20554955]
- hsa-miR-190a-5p targets the mRNA of [this gene product] [miRTarBase; PMID 21750348, 23396362]
- hsa-miR-224-5p targets the mRNA of [this gene product] [miRTarBase; PMID 23846336, 26245343]
- hsa-miR-141-3p targets the mRNA of [this gene product] [miRTarBase; PMID 24945731]
- hsa-miR-15a-5p targets the mRNA of [this gene product] [miRTarBase; PMID 24337069]
- hsa-miR-17-5p targets the mRNA of [this gene product] [miRTarBase; PMID 22116552]
- hsa-miR-18a-5p targets the mRNA of [this gene product] [miRTarBase; PMID 22116552]
- hsa-miR-19a targets the mRNA of [this gene product] [miRTarBase; PMID 22116552]
- hsa-miR-200b-3p targets the mRNA of [this gene product] [miRTarBase; PMID 24337069]
- hsa-miR-331 targets the mRNA of [this gene product] [miRTarBase; PMID 24825302]
- hsa-miR-92a-3p targets the mRNA of [this gene product] [miRTarBase; PMID 22116552]
- Phosphorylation at Ser317 by CDK1 [PhosphoSite]
- Phosphorylation at Ser321 by CDK1 [PhosphoSite]
- Phosphorylation at Ser323 by CDK1 [PhosphoSite]
- Phosphorylation at Ser324 by CDK1 [PhosphoSite]
- Phosphorylation at Ser335 by CDK1 [PhosphoSite]
- Phosphorylation at Ser336 by CDK1 [PhosphoSite]
- Phosphorylation at Ser345 by CDK1 [PhosphoSite]
- Phosphorylation at Thr409 by CDK1 [PhosphoSite]
- Phosphorylation at Ser411 by CDK1 [PhosphoSite]
- Phosphorylation at Ser412 by CDK1 [PhosphoSite]
- Phosphorylation at Ser425 by CDK1 [PhosphoSite]
- Phosphorylation at Ser450 by CDK1 [PhosphoSite]
- Phosphorylation at Thr451 by CDK1 [PhosphoSite]
- Phosphorylation at Ser1359 by CSNK1A1 [PhosphoSite, SIGNOR; PMID 19797085]; GSK3B [PhosphoSite, SIGNOR; PMID 19797085]
- Phosphorylation at Thr1363 by CSNK1A1 [PhosphoSite, SIGNOR; PMID 19797085]; GSK3B [PhosphoSite, SIGNOR; PMID 19797085]
- Phosphorylation at Ser1379 by CSNK1A1 [PhosphoSite]; GSK3B [PhosphoSite]
- Phosphorylation at Ser1381 by CSNK1A1 [PhosphoSite]; GSK3B [PhosphoSite]
- Binding partners, no direction known: SCRIB [HINT, IntAct; PMID 19615732, 21701506, 33961781]; SCRIB [HINT, IntAct; PMID 19615732, 21701506, 33961781]; USP46 [HINT, InnateDB; PMID 19615732, 22391563, 27880917, 33961781]

Intercellular roles and location: intracellular
NetPath pathways: Epidermal growth factor receptor (EGFR)

Target: PHLPP1
Identifier: O60346
Protein name: PH domain leucine-rich repeat-containing protein phosphatase 1